MNXR179385: PORPHOBILSYNTH-RXN

Reaction: 2 5-aminolevulinate (MNXM405) = porphobilinogen (MNXM554)
Not balanced or not checked.
Compounds:
- 5-aminolevulinate (MNXM405; chebi:356416), C5H9NO3, charge 0, SMILES [NH3+]CC(=O)CCC(=O)[O-]
- porphobilinogen (MNXM554; chebi:58126), C10H13N2O4, charge -1, SMILES [NH3+]CC1=C(CC(=O)[O-])C(CCC(=O)[O-])=CN1

The same reaction in each source database:
- ModelSEED rxn30749 (PORPHOBILSYNTH-RXN; reac_568): 2 5-Aminolevulinate = Porphobilinogen
